Left side:
- beta-alanyl-dopamine [N‐β‐alanyldopamine(1+)]: CHEBI:192799; formula C11H17N2O3, charge 1; SMILES [NH3+]CCC(=O)NCCc1ccc(O)c(O)c1
- H2O [water]: CHEBI:15377; formula H2O, charge 0; SMILES O
Right side:
- dopamine [dopaminium(1+)]: CHEBI:59905; formula C8H12NO2, charge 1; SMILES [NH3+]CCc1ccc(O)c(O)c1
- beta-alanine [β-alanine zwitterion]: CHEBI:57966; formula C3H7NO2, charge 0; SMILES [NH3+]CCC(=O)[O-]
Reaction SMILES (left to right): [NH3+]CCC(=O)NCCC1=CC(O)=C(O)C=C1.[H]O[H]>>[NH3+]CCC1=CC=C(O)C(O)=C1.[NH3+]CCC(=O)[O-]
Status: approved, chemically balanced.

Enzymes curated in Swiss-Prot (1 proteins, 1 organisms):
- Drosophila melanogaster (Fruit fly): t, Beta-alanyl-dopamine/carcinine hydrolase (Q9W369; physiological direction left-to-right; experimental; PMID:16299587, PMID:20439462, PMID:21571070)

Literature: PMID:16299587, PMID:20439462

These participants make up RHEA:73467: beta-alanyl-dopamine + H2O = dopamine + beta-alanine
Gene Ontology function: GO:0003832 beta-alanyl-dopamine hydrolase activity
